EC 1.14.12.1: anthranilate 1,2-dioxygenase (deaminating, decarboxylating)

Other names: anthranilate hydroxylase; anthranilic acid hydroxylase; anthranilic hydroxylase
Class: Oxidoreductases (EC 1.-.-.-) > Acting on paired donors, with incorporation or reduction of molecular oxygen. The oxygen incorporated need not be derived from O2 (EC 1.14.-.-) > With NADH or NADPH as one donor, and incorporation of two atoms of oxygen into one donor (EC 1.14.12.-)
Reaction catalysed:
- anthranilate + NADPH + O2 + 3 H(+) = catechol + NH4(+) + CO2 + NADP(+)
- anthranilate + NADH + O2 + 3 H(+) = catechol + NH4(+) + CO2 + NAD(+)
Rhea reactions: anthranilate + NADPH + O2 + 3 H(+) = catechol + NH4(+) + CO2 + NADP(+) (RHEA:11072); anthranilate + NADH + O2 + 3 H(+) = catechol + NH4(+) + CO2 + NAD(+) (RHEA:11076)
Cofactors recorded on its proteins: Fe cation (2), [2Fe-2S] cluster (2)
Pathways recorded on its proteins:
- Aromatic compound metabolism; anthranilate degradation via hydroxylation; catechol from anthranilate (4)

Swiss-Prot proteins (4 in 2 organisms):
- Acinetobacter baylyi (strain ATCC 33305 / BD413 / ADP1): antA (O85673), antB (O85674)
- Burkholderia cepacia (Pseudomonas cepacia): andAc (Q84BZ3), andAd (Q84BZ2)
